Possible Homo sapiens genes, matched automatically to the figure's text: SLC3A2, SLC7A11, ACSL4, LPCAT3, GPX4

Caption: Ferroptotic osteocytes promote osteoclastogenesis. Iron overload causes excessive generation of ROS in osteocytes. Excessive ROS can cause oxidative damage to membrane lipids and ultimately lead to cell death. Dysregulation of lipid metabolism mediated by ACSL4 and LPCAT3 can also cause ferroptosis. Ferroptosis can be regulated by several signaling pathway, such as system Xc-/GSH/GPX4 axis. Ferroptotic osteocytes secrete pro-osteoclastogenic factors to trigger osteoclastogenesis. Additionally, ferroptotic osteocytes might release cellular contents (i.e. DAMPs) and thereby trigger the osteoclastogenesis. SLC3A2, solute carrier family 3 members 2; ROS, reactive oxygen species; GSH, glutathione; GPX4, glutathione peroxidase 4; PUFAs, polyunsaturated fatty acids; ACSL4, acyl-CoA synthetase long-chain family member 4; LPCAT3, lysophosphatidylcholine acyltransferase 3; PL, phospholipid; RANKL, receptor activator of nuclear factor-kappa B ligand; M-CSF, macrophage colony stimulating factor; TNF-α, tumor necrosis factor alpha; IL, interleukin; DAMPs, damage associated molecule patterns
Paper: From death to birth: how osteocyte death promotes osteoclast formation. Weijie Zhao, et al. Front Immunol. 2025;16(NA). PMC11955613, F4
Pathway figure: Ferroptotic osteocytes promote osteoclastogenesis
